Caption: A scheme of the cholesterol synthesis pathway. 3-hydroxy-3-methyl-glutaryl-coenzyme A reductase (HMG-CoA reductase) is the rate-controlling enzyme of the mevalonate pathway involved in cholesterol synthesis. This pathway also produces the biosynthesis of isoprenoids. The main target of statins is the inhibition of HMG-CoA reductase.
Paper: Undertreatment or Overtreatment With Statins: Where Are We?. Irene García-Fernández-Bravo, et al. Front Cardiovasc Med. 2022;9:808712. PMC9105719, F1
Pathway figure: Undertreatment or Overtreatment With Statins: Where Are We?
